Scheme of the renin-angiotensin-aldosterone system.Scheme of renin-angiotensin-aldosterone (RAA) system with aliskiren and enalapril as well as their effects on the RAA system (arrows)
Tailored Assays for Pharmacokinetic and Pharmacodynamic Investigations of Aliskiren and Enalapril in Children: An Application in Serum, Urine, and Saliva. Bjoern B. Burckhardt, et al. J Pediatr Pharmacol Ther. 2015 Nov-Dec;20(6):431-452. PMC4708953, F1

Scheme of the renin-angiotensin-aldosterone system.Scheme of renin-angiotensin-aldosterone (RAA) system with aliskiren and enalapril as well as their effects on the RAA system (arrows). Based on its route of action, aliskiren causes an increase in renin and a decrease in plasma renin activity (PRA) and angiotensin I and II. By contrast, enalapril increases renin, PRA, and angiotensin I, but causes a drop in angiotensin-converting enzyme (ACE) activity and angiotensin II. Additionally, the neprilysin pathway is included because it is of interest in new drug entities for controlling blood pressure.
